Antioxidant metabolism in circulating tumour cells (CTC)
Targeting the Metabolic Adaptation of Metastatic Cancer. Josep Tarragó-Celada, et al. Cancers (Basel). 2021 Apr;13(7):1641. PMC8036928, Figure 3

Antioxidant metabolism in circulating tumour cells (CTC). Schematic representation of the metabolic changes that favour CTCs survival under anchorage-free conditions, mainly enhanced ROS. ATF4: Activating Transcription Factor 4, CPT1A: Carnitine palmitoyltransferase 1A, Cys: Cysteine, ETC: Electron transport chain, FFA: Free fatty acids, Glc: Glucose, Gln: Glutamine, Lac: Lactate, Mal: Malate, ME1: NADP-dependent malic enzyme, NADPH: Nicotinamide adenine dinucleotide phosphate, Nrf2: Nuclear factor erythroid 2-related factor 2, PPP: Pentose phosphate pathway, Pyr: Pyruvate, ROS: Reactive oxygen species.

Automatic matches of the figure's words to Homo sapiens gene names (unchecked): CPT1A, IDH2, ME1, MAL
